LPS lipid A biosynthesis in Francisella tularensis subsp. novicida (strain ATCC 15482 / CCUG 33449 / U112)

Class: Bacterial outer membrane biogenesis

Member: Bifunctional protein GlmU, gene glmU (FTN_0484), UniProt A0Q565, EC 2.7.7.23, 2.3.1.157
  alpha-D-glucosamine 1-phosphate + acetyl-CoA = N-acetyl-alpha-D-glucosamine 1-phosphate + CoA + H(+) [RHEA:13725]
  N-acetyl-alpha-D-glucosamine 1-phosphate + UTP + H(+) = UDP-N-acetyl-alpha-D-glucosamine + diphosphate [RHEA:13509]
  Cofactors: Mg(2+)
  Location: Cytoplasm
  Evidence for the pathway: by sequence model
Member: Lipid-A-disaccharide synthase, gene lpxB (FTN_1477), UniProt A0Q7X9, EC 2.4.1.182
  a lipid X + a UDP-2-N,3-O-bis[(3R)-3-hydroxyacyl]-alpha-D-glucosamine = a lipid A disaccharide + UDP + H(+) [RHEA:67828]
  Evidence for the pathway: by sequence model
Member: Lipid A 4'-phosphatase, gene lpxF (FTN_0295), UniProt A0Q4N6, EC 3.1.-.-
  Location: Cell inner membrane; Multi-pass membrane protein
  Function: Removes the 4'-phosphate moiety from lipid IV(A) (a tetraacylated precursor of lipid A) and from pentaacylated lipid A, but not from hexaacylated lipid A (as is found in E.coli). Does not dephosphorylate phosphatidic acid, phosphatidylglycerophosphate, or the 1-phosphate group of lipid A and lipid A precursors. Its expression in E.coli confers resistance to the cationic antimicrobial peptide (CAMP) polymyxin B (PubMed:16467300). Plays a critical role in the ability of the bacteria to avoid the host's innate immune system, especially the bactericidal action of CAMPs, although whether it is CAMP-sensitivity or increased sensitivity to the immune system is not clear (PubMed:17360489).
  Evidence for the pathway: curator inference
